S-adenosyl-L-methionine biosynthesis in Streptococcus pneumoniae (strain Taiwan19F-14)

Class: Amino-acid biosynthesis

Sub-pathway: S-adenosyl-L-methionine from L-methionine
Step 1 of 1: S-adenosylmethionine synthase, gene metK (SPT_0775), UniProt C1CQM2, EC 2.5.1.6
  L-methionine + ATP + H2O = S-adenosyl-L-methionine + phosphate + diphosphate [RHEA:21080]
  Cofactors: Mg(2+), K(+)
  Location: Cytoplasm
  Function: Catalyzes the formation of S-adenosylmethionine (AdoMet) from methionine and ATP. The overall synthetic reaction is composed of two sequential steps, AdoMet formation and the subsequent tripolyphosphate hydrolysis which occurs prior to release of AdoMet from the enzyme.
  Evidence for the pathway: by sequence model
